Curated lipid reactions of one Plexaura homomalla enzyme (SwissLipids):

1. 1 (5Z,8Z,11Z,14Z)-eicosatetraenoate + 1 O2 => 1 (8R)-hydroperoxy-(5Z,9E,11Z,14Z)-eicosatetraenoate (RHEA:14986)
2. 1 O2 + 1 (8Z,11Z,14Z)-eicosatrienoate => 1 (8R)-hydroperoxy-(9E,11Z,14Z)-eicosatrienoate (RHEA:51325)
3. 1 (8Z,11Z,14Z)-eicosatrienoate + 1 O2 => 1 10-hydroperoxy-(8Z,11Z,14Z)-eicosatrienoate (RHEA:51329)
4. 1 (8Z,11Z,14Z)-eicosatrienoate + 1 O2 => 1 11-hydroperoxy-(8Z,12E,14Z)-eicosatrienoate (RHEA:51333)
5. 1 O2 + 1 (5Z,8Z,11Z,14Z,17Z)-eicosapentaenoate => 1 8-hydroperoxy-(5Z,9E,11Z,14Z,17Z)-eicosapentaenoate (RHEA:51337)
6. 1 O2 + 1 (4Z,7Z,10Z,13Z,16Z,19Z)-docosahexaenoate => 1 10-hydroperoxy-(4Z,7Z,11E,13Z,16Z,19Z)-docosahexaenoate (RHEA:51341)
7. 1 (8R)-hydroperoxy-(5Z,9E,11Z,14Z)-eicosatetraenoate => 1 H2O + 1 8,9-epoxy-(5Z,9E,11Z,14Z)-eicosatetraenoate (RHEA:51345)
8. 1 O2 + 1 (5Z,8Z,11Z,14Z,17Z)-eicosapentaenoate => 1 (8R)-hydroperoxy-(5Z,9E,11Z,14Z,17Z)-eicosapentaenoate (RHEA:51413)

Together, these records describe Arachidonate 8-lipoxygenase (Allene oxide synthase-lipoxygenase protein, O16025), Plexaura homomalla.